Caption: A general outline of Dicer‐ and Argonaute‐dependent post‐transcriptional RNA silencing mechanisms in eukaryotes. A: RNA interference (RNAi) pathway relying on Dicer‐dependent fragmentation of long dsRNA triggers into siRNA guides and Argonaute‐dependent cleavage on mRNAs complementary to the siRNAs. This simplified diagram does not show RdRP‐dependent steps amplifying RNAi response in some species. B: miRNA pathway related to RNAi and using partially overlapping or paralogous RNA processing enzymes to silence eukaryotic genes at the level of mRNA translation and/or stability.
Paper: Exaptive origins of regulated mRNA decay in eukaryotes. Fursham M. Hamid, et al. Bioessays. 2016 Sep;38(9):830-838. PMC5031192, F1
Pathway figure: A general outline of Dicer‐ and Argonaute‐dependent post‐transcriptional RNA silencing mechanisms in eukaryotes
